# TXK (TXK tyrosine kinase)

Organism: Homo sapiens
Source: Phospho.ELM

Substrates and sites (3):
- LCP2 (lymphocyte cytosolic protein 2): Y145 EEAPVEDDADYEPPPSNDEEA; PMID 8892604
- CTLA4 (cytotoxic T-lymphocyte associated protein 4): Y201 KKRSPLTTGVYVKMPPTEPEC; PMID 9813138
- TXK (TXK tyrosine kinase): Y91 AEEKIQVKALYDFLPREPCNL; PMID 12081135
